Type: protein
Organism: Homo sapiens

Targets:
1. [this protein] up-regulates the activity of MYOD1 by binding. PMID 22068056
2. [this protein] is a component of Muscle cell-specific SWI/SNF ARID1A variant (complex). PMID 11073988
3. [this protein] is a component of Muscle cell-specific SWI/SNF ARID1B variant (complex). PMID 11073988
4. [this protein] is a component of Muscle cell-specific SWI/SNF SMARCA4 variant (complex). PMID 11073988
5. [this protein] is a component of Neural progenitor-specific SWI/SNF (complex). PMID 25195934
6. [this protein] is a component of SWI/SNF ACTL6A-ARID1A-SMARCA2 variant (complex). PMID 30397315
7. [this protein] increases the expression of MYOG by transcriptional regulation (indirect). PMID 15870273

Regulator: SMARCD3
Identifier: Q6STE5
Protein name: SWI/SNF-related matrix-associated actin-dependent regulator of chromatin subfamily D member 3